Targeting the two-pore channel 2 in cancer progression and metastasis
Targeting the two-pore channel 2 in cancer progression and metastasis. Kathryn A. Skelding, et al. Explor Target Antitumor Ther. 2022;3(1):62-89. PMC9400767, F3

Overview of the role of TPC2 in cancer-related processes. The TPC2/NAADP/Ca2+signaling pathway has been implicated in proliferation, apoptosis, adhesion, invasion, migration, autophagy, and angiogenesis in vitro and in vivo. Several TPC2 pharmacological inhibitors, including tetrandrine, verapamil, Ned-19 and naringenin, have been demonstrated to inhibit these cancer-related processes in vitro and in vivo. VEGF: vascular endothelial growth factor; VEGFR2: vascular endothelial growth factor receptor 2
